trichostatin A (part 6 of 20)
Homo sapiens, Comparative Toxicogenomics Database, MeSH C012589

- trichostatin A inhibits the reaction [[Theophylline co-treated with Dexamethasone] inhibits the reaction [IL1B protein results in increased secretion of CSF2 protein]] (PMID 12070353)
- [NOG protein co-treated with trichostatin A co-treated with dorsomorphin co-treated with 4-(5-benzo(1,3)dioxol-5-yl-4-pyridin-2-yl-1H-imidazol-2-yl)benzamide] results in decreased expression of CSNK2A2 mRNA (PMID 27188386)
- [NOG protein co-treated with trichostatin A co-treated with dorsomorphin co-treated with 4-(5-benzo(1,3)dioxol-5-yl-4-pyridin-2-yl-1H-imidazol-2-yl)benzamide] results in decreased expression of CSRNP3 mRNA (PMID 27188386)
- [NOG protein co-treated with trichostatin A co-treated with dorsomorphin co-treated with 4-(5-benzo(1,3)dioxol-5-yl-4-pyridin-2-yl-1H-imidazol-2-yl)benzamide] results in increased expression of CSRP1 mRNA (PMID 27188386)
- [NOG protein co-treated with trichostatin A co-treated with dorsomorphin co-treated with 4-(5-benzo(1,3)dioxol-5-yl-4-pyridin-2-yl-1H-imidazol-2-yl)benzamide] results in decreased expression of CSRP2 mRNA (PMID 27188386)
- [NOG protein co-treated with trichostatin A co-treated with dorsomorphin co-treated with 4-(5-benzo(1,3)dioxol-5-yl-4-pyridin-2-yl-1H-imidazol-2-yl)benzamide] results in decreased expression of CSTF2T mRNA (PMID 27188386)
- [NOG protein co-treated with trichostatin A co-treated with dorsomorphin co-treated with 4-(5-benzo(1,3)dioxol-5-yl-4-pyridin-2-yl-1H-imidazol-2-yl)benzamide] results in decreased expression of CTBS mRNA (PMID 27188386)
- [NOG protein co-treated with trichostatin A co-treated with dorsomorphin co-treated with 4-(5-benzo(1,3)dioxol-5-yl-4-pyridin-2-yl-1H-imidazol-2-yl)benzamide] results in decreased expression of CTDSPL2 mRNA (PMID 27188386)
- [NOG protein co-treated with trichostatin A co-treated with dorsomorphin co-treated with 4-(5-benzo(1,3)dioxol-5-yl-4-pyridin-2-yl-1H-imidazol-2-yl)benzamide] results in increased expression of CTHRC1 mRNA (PMID 27188386)
- [trichostatin A co-treated with Arsenic] results in increased expression of CTLA4 protein (PMID 32735129)
- [3-deazaneplanocin co-treated with trichostatin A] affects the expression of CTNNB1 protein (PMID 18538736)
- [NOG protein co-treated with trichostatin A co-treated with dorsomorphin co-treated with 4-(5-benzo(1,3)dioxol-5-yl-4-pyridin-2-yl-1H-imidazol-2-yl)benzamide] results in increased expression of CTNNB1 mRNA (PMID 27188386)
- trichostatin A inhibits the reaction [butylbenzyl phthalate affects the localization of CTNNB1 protein] (PMID 22552774)
- trichostatin A inhibits the reaction [Dibutyl Phthalate affects the localization of CTNNB1 protein] (PMID 22552774)
- [NOG protein co-treated with trichostatin A co-treated with dorsomorphin co-treated with 4-(5-benzo(1,3)dioxol-5-yl-4-pyridin-2-yl-1H-imidazol-2-yl)benzamide] results in decreased expression of CTNND2 mRNA (PMID 27188386)
- [NOG protein co-treated with trichostatin A co-treated with dorsomorphin co-treated with 4-(5-benzo(1,3)dioxol-5-yl-4-pyridin-2-yl-1H-imidazol-2-yl)benzamide] results in decreased expression of CTPS2 mRNA (PMID 27188386)
- [NOG protein co-treated with trichostatin A co-treated with dorsomorphin co-treated with 4-(5-benzo(1,3)dioxol-5-yl-4-pyridin-2-yl-1H-imidazol-2-yl)benzamide] results in increased expression of CTSC mRNA (PMID 27188386)
- [NOG protein co-treated with trichostatin A co-treated with dorsomorphin co-treated with 4-(5-benzo(1,3)dioxol-5-yl-4-pyridin-2-yl-1H-imidazol-2-yl)benzamide] results in increased expression of CTSV mRNA (PMID 27188386)
- [NOG protein co-treated with trichostatin A co-treated with dorsomorphin co-treated with 4-(5-benzo(1,3)dioxol-5-yl-4-pyridin-2-yl-1H-imidazol-2-yl)benzamide] results in increased expression of CTSZ mRNA (PMID 27188386)
- [NOG protein co-treated with trichostatin A co-treated with dorsomorphin co-treated with 4-(5-benzo(1,3)dioxol-5-yl-4-pyridin-2-yl-1H-imidazol-2-yl)benzamide] results in decreased expression of CUL3 mRNA (PMID 27188386)
- [NOG protein co-treated with trichostatin A co-treated with dorsomorphin co-treated with 4-(5-benzo(1,3)dioxol-5-yl-4-pyridin-2-yl-1H-imidazol-2-yl)benzamide] results in decreased expression of CUL4B mRNA (PMID 27188386)
- [NOG protein co-treated with trichostatin A co-treated with dorsomorphin co-treated with 4-(5-benzo(1,3)dioxol-5-yl-4-pyridin-2-yl-1H-imidazol-2-yl)benzamide] results in decreased expression of CUX1 mRNA (PMID 27188386)
- [NOG protein co-treated with trichostatin A co-treated with dorsomorphin co-treated with 4-(5-benzo(1,3)dioxol-5-yl-4-pyridin-2-yl-1H-imidazol-2-yl)benzamide] results in decreased expression of CUX2 mRNA (PMID 27188386)
- [NOG protein co-treated with trichostatin A co-treated with dorsomorphin co-treated with 4-(5-benzo(1,3)dioxol-5-yl-4-pyridin-2-yl-1H-imidazol-2-yl)benzamide] results in decreased expression of CWC22 mRNA (PMID 27188386)
- trichostatin A inhibits the reaction [Nickel affects the expression of CX3CL1 mRNA] (PMID 14575637)
- Decitabine promotes the reaction [trichostatin A results in increased expression of CXADR mRNA] (PMID 18618240)
- Decitabine promotes the reaction [trichostatin A results in increased expression of CXADR mRNA alternative form] (PMID 18618240)
- [NOG protein co-treated with trichostatin A co-treated with dorsomorphin co-treated with 4-(5-benzo(1,3)dioxol-5-yl-4-pyridin-2-yl-1H-imidazol-2-yl)benzamide] results in decreased expression of CXADR mRNA (PMID 27188386)
- [NOG protein co-treated with trichostatin A co-treated with dorsomorphin co-treated with 4-(5-benzo(1,3)dioxol-5-yl-4-pyridin-2-yl-1H-imidazol-2-yl)benzamide] results in increased expression of CXCL12 mRNA (PMID 27188386)
- [NOG protein co-treated with trichostatin A co-treated with dorsomorphin co-treated with 4-(5-benzo(1,3)dioxol-5-yl-4-pyridin-2-yl-1H-imidazol-2-yl)benzamide] results in increased expression of CXCL14 mRNA (PMID 27188386)
- trichostatin A promotes the reaction [Lipopolysaccharides results in increased expression of and results in increased secretion of CXCL8 protein] (PMID 12470611)
- trichostatin A promotes the reaction [sodium arsenite results in increased expression of CXCL8 protein] (PMID 26008221)
- [Decitabine co-treated with trichostatin A] results in increased expression of CXCR4 mRNA (PMID 17616702)
- [NOG protein co-treated with trichostatin A co-treated with dorsomorphin co-treated with 4-(5-benzo(1,3)dioxol-5-yl-4-pyridin-2-yl-1H-imidazol-2-yl)benzamide] results in decreased expression of CXCR4 mRNA (PMID 27188386)
- [NOG protein co-treated with trichostatin A co-treated with dorsomorphin co-treated with 4-(5-benzo(1,3)dioxol-5-yl-4-pyridin-2-yl-1H-imidazol-2-yl)benzamide] results in increased expression of CXXC5 mRNA (PMID 27188386)
- [NOG protein co-treated with trichostatin A co-treated with dorsomorphin co-treated with 4-(5-benzo(1,3)dioxol-5-yl-4-pyridin-2-yl-1H-imidazol-2-yl)benzamide] results in increased expression of CYB5A mRNA (PMID 27188386)
- [NOG protein co-treated with trichostatin A co-treated with dorsomorphin co-treated with 4-(5-benzo(1,3)dioxol-5-yl-4-pyridin-2-yl-1H-imidazol-2-yl)benzamide] results in decreased expression of CYB5B mRNA (PMID 27188386)
- [perifosine co-treated with trichostatin A] affects the localization of CYCS protein (PMID 15781658)
- [NOG protein co-treated with trichostatin A co-treated with dorsomorphin co-treated with 4-(5-benzo(1,3)dioxol-5-yl-4-pyridin-2-yl-1H-imidazol-2-yl)benzamide] results in decreased expression of CYFIP2 mRNA (PMID 27188386)
- Tetrachlorodibenzodioxin promotes the reaction [trichostatin A results in increased expression of CYP1A1 mRNA] (PMID 37217010)
- trichostatin A affects the reaction [Curcumin affects the reaction [6-formylindolo(3,2-b)carbazole results in increased expression of CYP1A1 mRNA]] (PMID 27041069)
- [trichostatin A co-treated with Tetrachlorodibenzodioxin] results in increased activity of CYP1A1 protein (PMID 27830268)
- trichostatin A inhibits the reaction [Benzo(a)pyrene results in increased expression of CYP1A1 mRNA] (PMID 15713371)
- trichostatin A promotes the reaction [3,4,5,3',4'-pentachlorobiphenyl results in increased expression of CYP1A1 mRNA] (PMID 25116688)
- trichostatin A promotes the reaction [6-formylindolo(3,2-b)carbazole results in increased expression of CYP1A1 mRNA] (PMID 27041069)
- trichostatin A promotes the reaction [Benzo(a)pyrene results in increased expression of CYP1A1 mRNA] (PMID 27830268)
- trichostatin A promotes the reaction [Benzo(a)pyrene results in increased expression of CYP1A1 protein] (PMID 27830268)
- trichostatin A promotes the reaction [[Benzo(a)pyrene results in increased expression of CYP1A1 protein] which results in increased chemical synthesis of benzo(a)pyrene-DNA adduct] (PMID 27830268)
- trichostatin A promotes the reaction [Tetrachlorodibenzodioxin results in increased expression of CYP1A1 mRNA] (PMID 12927368, 37217010)
- trichostatin A promotes the reaction [Tetrachlorodibenzodioxin results in increased expression of CYP1A2 mRNA] (PMID 12927368)
- [NOG protein co-treated with trichostatin A co-treated with dorsomorphin co-treated with 4-(5-benzo(1,3)dioxol-5-yl-4-pyridin-2-yl-1H-imidazol-2-yl)benzamide] results in increased expression of CYP1B1 mRNA (PMID 27188386)
- trichostatin A inhibits the reaction [Benzo(a)pyrene results in increased expression of CYP1B1 mRNA] (PMID 15713371)
- trichostatin A inhibits the reaction [Nickel affects the expression of CYP1B1 mRNA] (PMID 14575637)
- trichostatin A promotes the reaction [Tetrachlorodibenzodioxin results in increased expression of CYP1B1 mRNA] (PMID 12927368)
- trichostatin A inhibits the reaction [Nickel affects the expression of CYP24A1 mRNA] (PMID 14575637)
- trichostatin A promotes the reaction [Calcitriol results in increased expression of CYP24A1 mRNA] (PMID 20206692, 21115105)
- trichostatin A promotes the reaction [Valproic Acid promotes the reaction [Calcitriol results in increased expression of CYP24A1 mRNA]] (PMID 21115105)
- trichostatin A inhibits the reaction [Dexamethasone results in decreased expression of CYP2S1 mRNA] (PMID 22155357)
- trichostatin A inhibits the reaction [Pregnenolone Carbonitrile results in increased expression of CYP3A11 mRNA] (PMID 26883953)
- trichostatin A affects the reaction [Dimethyl Sulfoxide promotes the reaction [Rifampin results in increased expression of CYP3A4 mRNA]] (PMID 31877331)
- trichostatin A promotes the reaction [Rifampin results in increased expression of CYP3A4 mRNA] (PMID 31877331)
- trichostatin A inhibits the reaction [Nickel affects the expression of CYP4A14 mRNA] (PMID 14575637)
- [NOG protein co-treated with trichostatin A co-treated with dorsomorphin co-treated with 4-(5-benzo(1,3)dioxol-5-yl-4-pyridin-2-yl-1H-imidazol-2-yl)benzamide] results in increased expression of CYTL1 mRNA (PMID 27188386)
- [NOG protein co-treated with trichostatin A co-treated with dorsomorphin co-treated with 4-(5-benzo(1,3)dioxol-5-yl-4-pyridin-2-yl-1H-imidazol-2-yl)benzamide] results in increased expression of DAAM2 mRNA (PMID 27188386)
- [NOG protein co-treated with trichostatin A co-treated with dorsomorphin co-treated with 4-(5-benzo(1,3)dioxol-5-yl-4-pyridin-2-yl-1H-imidazol-2-yl)benzamide] results in decreased expression of DAB1 mRNA (PMID 27188386)
- [NOG protein co-treated with trichostatin A co-treated with dorsomorphin co-treated with 4-(5-benzo(1,3)dioxol-5-yl-4-pyridin-2-yl-1H-imidazol-2-yl)benzamide] results in decreased expression of DACH1 mRNA (PMID 27188386)
- [NOG protein co-treated with trichostatin A co-treated with dorsomorphin co-treated with 4-(5-benzo(1,3)dioxol-5-yl-4-pyridin-2-yl-1H-imidazol-2-yl)benzamide] results in increased expression of DACT1 mRNA (PMID 27188386)
- [[3-deazaneplanocin co-treated with trichostatin A] affects the acetylation of and affects the methylation of H3-4 protein] which affects the expression of DACT3 (PMID 18538736)
- [[3-deazaneplanocin co-treated with trichostatin A] affects the acetylation of and affects the methylation of H4C16 protein] which affects the expression of DACT3 (PMID 18538736)
- [3-deazaneplanocin co-treated with trichostatin A] affects the expression of DACT3 mRNA (PMID 18538736)
- [3-deazaneplanocin co-treated with trichostatin A] affects the expression of DACT3 protein (PMID 18538736)
- [NOG protein co-treated with trichostatin A co-treated with dorsomorphin co-treated with 4-(5-benzo(1,3)dioxol-5-yl-4-pyridin-2-yl-1H-imidazol-2-yl)benzamide] results in increased expression of DAG1 mRNA (PMID 27188386)
- [NOG protein co-treated with trichostatin A co-treated with dorsomorphin co-treated with 4-(5-benzo(1,3)dioxol-5-yl-4-pyridin-2-yl-1H-imidazol-2-yl)benzamide] results in decreased expression of DAZAP2 mRNA (PMID 27188386)
- [NOG protein co-treated with trichostatin A co-treated with dorsomorphin co-treated with 4-(5-benzo(1,3)dioxol-5-yl-4-pyridin-2-yl-1H-imidazol-2-yl)benzamide] results in decreased expression of DCAF16 mRNA (PMID 27188386)
- [NOG protein co-treated with trichostatin A co-treated with dorsomorphin co-treated with 4-(5-benzo(1,3)dioxol-5-yl-4-pyridin-2-yl-1H-imidazol-2-yl)benzamide] results in increased expression of DCAF4 mRNA (PMID 27188386)
- [NOG protein co-treated with trichostatin A co-treated with dorsomorphin co-treated with 4-(5-benzo(1,3)dioxol-5-yl-4-pyridin-2-yl-1H-imidazol-2-yl)benzamide] results in decreased expression of DCAF7 mRNA (PMID 27188386)
- trichostatin A inhibits the reaction [Nickel affects the expression of DCAF8L mRNA] (PMID 14575637)
- [NOG protein co-treated with trichostatin A co-treated with dorsomorphin co-treated with 4-(5-benzo(1,3)dioxol-5-yl-4-pyridin-2-yl-1H-imidazol-2-yl)benzamide] results in increased expression of DCBLD1 mRNA (PMID 27188386)
- [[Decitabine co-treated with trichostatin A] affects the methylation of DCBLD2 promoter] which affects the expression of DCBLD2 mRNA (PMID 18314483, 18314483)
- [[Decitabine co-treated with trichostatin A] affects the methylation of DCBLD2 promoter] which affects the expression of DCBLD2 protein (PMID 18314483, 18314483)
- [NOG protein co-treated with trichostatin A co-treated with dorsomorphin co-treated with 4-(5-benzo(1,3)dioxol-5-yl-4-pyridin-2-yl-1H-imidazol-2-yl)benzamide] results in decreased expression of DCBLD2 mRNA (PMID 27188386)
- [trichostatin A affects the methylation of DCBLD2 promoter] which affects the expression of DCBLD2 mRNA (PMID 18314483, 18314483)
- [trichostatin A affects the methylation of DCBLD2 promoter] which affects the expression of DCBLD2 protein (PMID 18314483, 18314483)
- [NOG protein co-treated with trichostatin A co-treated with dorsomorphin co-treated with 4-(5-benzo(1,3)dioxol-5-yl-4-pyridin-2-yl-1H-imidazol-2-yl)benzamide] results in increased expression of DCC mRNA (PMID 27188386)
- trichostatin A inhibits the reaction [Nickel affects the expression of DCC mRNA] (PMID 14575637)
- [NOG protein co-treated with trichostatin A co-treated with dorsomorphin co-treated with 4-(5-benzo(1,3)dioxol-5-yl-4-pyridin-2-yl-1H-imidazol-2-yl)benzamide] results in decreased expression of DCK mRNA (PMID 27188386)
- trichostatin A inhibits the reaction [Tetradecanoylphorbol Acetate results in decreased expression of DCT mRNA] (PMID 15892717)
- trichostatin A inhibits the reaction [Tetradecanoylphorbol Acetate results in decreased expression of DCT protein] (PMID 15892717)
- [NOG protein co-treated with trichostatin A co-treated with dorsomorphin co-treated with 4-(5-benzo(1,3)dioxol-5-yl-4-pyridin-2-yl-1H-imidazol-2-yl)benzamide] results in decreased expression of DCUN1D4 mRNA (PMID 27188386)
- [NOG protein co-treated with trichostatin A co-treated with dorsomorphin co-treated with 4-(5-benzo(1,3)dioxol-5-yl-4-pyridin-2-yl-1H-imidazol-2-yl)benzamide] results in decreased expression of DDAH1 mRNA (PMID 27188386)
- [NOG protein co-treated with trichostatin A co-treated with dorsomorphin co-treated with 4-(5-benzo(1,3)dioxol-5-yl-4-pyridin-2-yl-1H-imidazol-2-yl)benzamide] results in decreased expression of DDAH2 mRNA (PMID 27188386)
- [NOG protein co-treated with trichostatin A co-treated with dorsomorphin co-treated with 4-(5-benzo(1,3)dioxol-5-yl-4-pyridin-2-yl-1H-imidazol-2-yl)benzamide] results in decreased expression of DDB2 mRNA (PMID 27188386)
- [NOG protein co-treated with trichostatin A co-treated with dorsomorphin co-treated with 4-(5-benzo(1,3)dioxol-5-yl-4-pyridin-2-yl-1H-imidazol-2-yl)benzamide] results in increased expression of DDIT4 mRNA (PMID 27188386)
- [NOG protein co-treated with trichostatin A co-treated with dorsomorphin co-treated with 4-(5-benzo(1,3)dioxol-5-yl-4-pyridin-2-yl-1H-imidazol-2-yl)benzamide] results in decreased expression of DDIT4L mRNA (PMID 27188386)
- [NOG protein co-treated with trichostatin A co-treated with dorsomorphin co-treated with 4-(5-benzo(1,3)dioxol-5-yl-4-pyridin-2-yl-1H-imidazol-2-yl)benzamide] results in decreased expression of DDR1 mRNA (PMID 27188386)
- [NOG protein co-treated with trichostatin A co-treated with dorsomorphin co-treated with 4-(5-benzo(1,3)dioxol-5-yl-4-pyridin-2-yl-1H-imidazol-2-yl)benzamide] results in decreased expression of DDX17 mRNA (PMID 27188386)
- [NOG protein co-treated with trichostatin A co-treated with dorsomorphin co-treated with 4-(5-benzo(1,3)dioxol-5-yl-4-pyridin-2-yl-1H-imidazol-2-yl)benzamide] results in decreased expression of DDX39B mRNA (PMID 27188386)
- [NOG protein co-treated with trichostatin A co-treated with dorsomorphin co-treated with 4-(5-benzo(1,3)dioxol-5-yl-4-pyridin-2-yl-1H-imidazol-2-yl)benzamide] results in decreased expression of DDX3X mRNA (PMID 27188386)
- [NOG protein co-treated with trichostatin A co-treated with dorsomorphin co-treated with 4-(5-benzo(1,3)dioxol-5-yl-4-pyridin-2-yl-1H-imidazol-2-yl)benzamide] results in decreased expression of DDX6 mRNA (PMID 27188386)
- [NOG protein co-treated with trichostatin A co-treated with dorsomorphin co-treated with 4-(5-benzo(1,3)dioxol-5-yl-4-pyridin-2-yl-1H-imidazol-2-yl)benzamide] results in increased expression of DECR1 mRNA (PMID 27188386)
- [NOG protein co-treated with trichostatin A co-treated with dorsomorphin co-treated with 4-(5-benzo(1,3)dioxol-5-yl-4-pyridin-2-yl-1H-imidazol-2-yl)benzamide] results in decreased expression of DENND11 mRNA (PMID 27188386)
- [NOG protein co-treated with trichostatin A co-treated with dorsomorphin co-treated with 4-(5-benzo(1,3)dioxol-5-yl-4-pyridin-2-yl-1H-imidazol-2-yl)benzamide] results in decreased expression of DENND1A mRNA (PMID 27188386)
- [NOG protein co-treated with trichostatin A co-treated with dorsomorphin co-treated with 4-(5-benzo(1,3)dioxol-5-yl-4-pyridin-2-yl-1H-imidazol-2-yl)benzamide] results in decreased expression of DENND1B mRNA (PMID 27188386)
- [NOG protein co-treated with trichostatin A co-treated with dorsomorphin co-treated with 4-(5-benzo(1,3)dioxol-5-yl-4-pyridin-2-yl-1H-imidazol-2-yl)benzamide] results in decreased expression of DENND2A mRNA (PMID 27188386)
- [NOG protein co-treated with trichostatin A co-treated with dorsomorphin co-treated with 4-(5-benzo(1,3)dioxol-5-yl-4-pyridin-2-yl-1H-imidazol-2-yl)benzamide] results in decreased expression of DEPDC1 mRNA (PMID 27188386)
- [NOG protein co-treated with trichostatin A co-treated with dorsomorphin co-treated with 4-(5-benzo(1,3)dioxol-5-yl-4-pyridin-2-yl-1H-imidazol-2-yl)benzamide] results in increased expression of DEPDC7 mRNA (PMID 27188386)
- [NOG protein co-treated with trichostatin A co-treated with dorsomorphin co-treated with 4-(5-benzo(1,3)dioxol-5-yl-4-pyridin-2-yl-1H-imidazol-2-yl)benzamide] results in decreased expression of DESI2 mRNA (PMID 27188386)
- [NOG protein co-treated with trichostatin A co-treated with dorsomorphin co-treated with 4-(5-benzo(1,3)dioxol-5-yl-4-pyridin-2-yl-1H-imidazol-2-yl)benzamide] results in decreased expression of DGKQ mRNA (PMID 27188386)
- [NOG protein co-treated with trichostatin A co-treated with dorsomorphin co-treated with 4-(5-benzo(1,3)dioxol-5-yl-4-pyridin-2-yl-1H-imidazol-2-yl)benzamide] results in increased expression of DHTKD1 mRNA (PMID 27188386)
- [NOG protein co-treated with trichostatin A co-treated with dorsomorphin co-treated with 4-(5-benzo(1,3)dioxol-5-yl-4-pyridin-2-yl-1H-imidazol-2-yl)benzamide] results in decreased expression of DHX30 mRNA (PMID 27188386)
- [NOG protein co-treated with trichostatin A co-treated with dorsomorphin co-treated with 4-(5-benzo(1,3)dioxol-5-yl-4-pyridin-2-yl-1H-imidazol-2-yl)benzamide] results in decreased expression of DHX9 mRNA (PMID 27188386)
- [NOG protein co-treated with trichostatin A co-treated with dorsomorphin co-treated with 4-(5-benzo(1,3)dioxol-5-yl-4-pyridin-2-yl-1H-imidazol-2-yl)benzamide] results in decreased expression of DIABLO mRNA (PMID 27188386)
- [NOG protein co-treated with trichostatin A co-treated with dorsomorphin co-treated with 4-(5-benzo(1,3)dioxol-5-yl-4-pyridin-2-yl-1H-imidazol-2-yl)benzamide] results in decreased expression of DIPK1A mRNA (PMID 27188386)
- [NOG protein co-treated with trichostatin A co-treated with dorsomorphin co-treated with 4-(5-benzo(1,3)dioxol-5-yl-4-pyridin-2-yl-1H-imidazol-2-yl)benzamide] results in increased expression of DISP1 mRNA (PMID 27188386)
- [NOG protein co-treated with trichostatin A co-treated with dorsomorphin co-treated with 4-(5-benzo(1,3)dioxol-5-yl-4-pyridin-2-yl-1H-imidazol-2-yl)benzamide] results in increased expression of DLC1 mRNA (PMID 27188386)
- [NOG protein co-treated with trichostatin A co-treated with dorsomorphin co-treated with 4-(5-benzo(1,3)dioxol-5-yl-4-pyridin-2-yl-1H-imidazol-2-yl)benzamide] results in increased expression of DLEU2 mRNA (PMID 27188386)
- [NOG protein co-treated with trichostatin A co-treated with dorsomorphin co-treated with 4-(5-benzo(1,3)dioxol-5-yl-4-pyridin-2-yl-1H-imidazol-2-yl)benzamide] results in decreased expression of DLG3 mRNA (PMID 27188386)
- [NOG protein co-treated with trichostatin A co-treated with dorsomorphin co-treated with 4-(5-benzo(1,3)dioxol-5-yl-4-pyridin-2-yl-1H-imidazol-2-yl)benzamide] results in decreased expression of DLK1 mRNA (PMID 27188386)
- [NOG protein co-treated with trichostatin A co-treated with dorsomorphin co-treated with 4-(5-benzo(1,3)dioxol-5-yl-4-pyridin-2-yl-1H-imidazol-2-yl)benzamide] results in decreased expression of DLL1 mRNA (PMID 27188386)
- [NOG protein co-treated with trichostatin A co-treated with dorsomorphin co-treated with 4-(5-benzo(1,3)dioxol-5-yl-4-pyridin-2-yl-1H-imidazol-2-yl)benzamide] results in increased expression of DLX2 mRNA (PMID 27188386)
- [NOG protein co-treated with trichostatin A co-treated with dorsomorphin co-treated with 4-(5-benzo(1,3)dioxol-5-yl-4-pyridin-2-yl-1H-imidazol-2-yl)benzamide] results in increased expression of DLX3 mRNA (PMID 27188386)
- [NOG protein co-treated with trichostatin A co-treated with dorsomorphin co-treated with 4-(5-benzo(1,3)dioxol-5-yl-4-pyridin-2-yl-1H-imidazol-2-yl)benzamide] results in decreased expression of DMKN mRNA (PMID 27188386)
- [NOG protein co-treated with trichostatin A co-treated with dorsomorphin co-treated with 4-(5-benzo(1,3)dioxol-5-yl-4-pyridin-2-yl-1H-imidazol-2-yl)benzamide] results in decreased expression of DMRT3 mRNA (PMID 27188386)
- trichostatin A inhibits the reaction [Nickel affects the expression of DNAAF11 mRNA] (PMID 14575637)
- [NOG protein co-treated with trichostatin A co-treated with dorsomorphin co-treated with 4-(5-benzo(1,3)dioxol-5-yl-4-pyridin-2-yl-1H-imidazol-2-yl)benzamide] results in decreased expression of DNAJB9 mRNA (PMID 27188386)
- [NOG protein co-treated with trichostatin A co-treated with dorsomorphin co-treated with 4-(5-benzo(1,3)dioxol-5-yl-4-pyridin-2-yl-1H-imidazol-2-yl)benzamide] results in increased expression of DNAJC1 mRNA (PMID 27188386)
- [NOG protein co-treated with trichostatin A co-treated with dorsomorphin co-treated with 4-(5-benzo(1,3)dioxol-5-yl-4-pyridin-2-yl-1H-imidazol-2-yl)benzamide] results in increased expression of DNAJC12 mRNA (PMID 27188386)
- [NOG protein co-treated with trichostatin A co-treated with dorsomorphin co-treated with 4-(5-benzo(1,3)dioxol-5-yl-4-pyridin-2-yl-1H-imidazol-2-yl)benzamide] results in decreased expression of DNAJC24 mRNA (PMID 27188386)
- [NOG protein co-treated with trichostatin A co-treated with dorsomorphin co-treated with 4-(5-benzo(1,3)dioxol-5-yl-4-pyridin-2-yl-1H-imidazol-2-yl)benzamide] results in decreased expression of DNALI1 mRNA (PMID 27188386)
- [NOG protein co-treated with trichostatin A co-treated with dorsomorphin co-treated with 4-(5-benzo(1,3)dioxol-5-yl-4-pyridin-2-yl-1H-imidazol-2-yl)benzamide] results in increased expression of DNER mRNA (PMID 27188386)
- [trichostatin A affects the expression of DNMT3B protein] which affects the expression of RB1 mRNA (PMID 18544619)
- trichostatin A affects the reaction [hydroquinone affects the expression of DNMT3B mRNA] (PMID 31899212)
- [NOG protein co-treated with trichostatin A co-treated with dorsomorphin co-treated with 4-(5-benzo(1,3)dioxol-5-yl-4-pyridin-2-yl-1H-imidazol-2-yl)benzamide] results in increased expression of DOCK4 mRNA (PMID 27188386)
- [NOG protein co-treated with trichostatin A co-treated with dorsomorphin co-treated with 4-(5-benzo(1,3)dioxol-5-yl-4-pyridin-2-yl-1H-imidazol-2-yl)benzamide] results in increased expression of DOCK9 mRNA (PMID 27188386)
- [NOG protein co-treated with trichostatin A co-treated with dorsomorphin co-treated with 4-(5-benzo(1,3)dioxol-5-yl-4-pyridin-2-yl-1H-imidazol-2-yl)benzamide] results in increased expression of DOK5 mRNA (PMID 27188386)
- [NOG protein co-treated with trichostatin A co-treated with dorsomorphin co-treated with 4-(5-benzo(1,3)dioxol-5-yl-4-pyridin-2-yl-1H-imidazol-2-yl)benzamide] results in decreased expression of DPM3 mRNA (PMID 27188386)
- trichostatin A inhibits the reaction [Nickel affects the expression of DPPA2 mRNA] (PMID 14575637)
- [NOG protein co-treated with trichostatin A co-treated with dorsomorphin co-treated with 4-(5-benzo(1,3)dioxol-5-yl-4-pyridin-2-yl-1H-imidazol-2-yl)benzamide] results in increased expression of DPPA5 mRNA (PMID 27188386)
- [NOG protein co-treated with trichostatin A co-treated with dorsomorphin co-treated with 4-(5-benzo(1,3)dioxol-5-yl-4-pyridin-2-yl-1H-imidazol-2-yl)benzamide] results in increased expression of DPY19L1 mRNA (PMID 27188386)
- [NOG protein co-treated with trichostatin A co-treated with dorsomorphin co-treated with 4-(5-benzo(1,3)dioxol-5-yl-4-pyridin-2-yl-1H-imidazol-2-yl)benzamide] results in decreased expression of DPY19L2P2 mRNA (PMID 27188386)
- [NOG protein co-treated with trichostatin A co-treated with dorsomorphin co-treated with 4-(5-benzo(1,3)dioxol-5-yl-4-pyridin-2-yl-1H-imidazol-2-yl)benzamide] results in increased expression of DPYD mRNA (PMID 27188386)
- [NOG protein co-treated with trichostatin A co-treated with dorsomorphin co-treated with 4-(5-benzo(1,3)dioxol-5-yl-4-pyridin-2-yl-1H-imidazol-2-yl)benzamide] results in decreased expression of DPYSL2 mRNA (PMID 27188386)
- [NOG protein co-treated with trichostatin A co-treated with dorsomorphin co-treated with 4-(5-benzo(1,3)dioxol-5-yl-4-pyridin-2-yl-1H-imidazol-2-yl)benzamide] results in decreased expression of DPYSL5 mRNA (PMID 27188386)
- [NOG protein co-treated with trichostatin A co-treated with dorsomorphin co-treated with 4-(5-benzo(1,3)dioxol-5-yl-4-pyridin-2-yl-1H-imidazol-2-yl)benzamide] results in decreased expression of DRD4 mRNA (PMID 27188386)
- [NOG protein co-treated with trichostatin A co-treated with dorsomorphin co-treated with 4-(5-benzo(1,3)dioxol-5-yl-4-pyridin-2-yl-1H-imidazol-2-yl)benzamide] results in increased expression of DSC2 mRNA (PMID 27188386)
- [NOG protein co-treated with trichostatin A co-treated with dorsomorphin co-treated with 4-(5-benzo(1,3)dioxol-5-yl-4-pyridin-2-yl-1H-imidazol-2-yl)benzamide] results in increased expression of DSP mRNA (PMID 27188386)
- [NOG protein co-treated with trichostatin A co-treated with dorsomorphin co-treated with 4-(5-benzo(1,3)dioxol-5-yl-4-pyridin-2-yl-1H-imidazol-2-yl)benzamide] results in decreased expression of DST mRNA (PMID 27188386)
- [NOG protein co-treated with trichostatin A co-treated with dorsomorphin co-treated with 4-(5-benzo(1,3)dioxol-5-yl-4-pyridin-2-yl-1H-imidazol-2-yl)benzamide] results in increased expression of DTD2 mRNA (PMID 27188386)
- [NOG protein co-treated with trichostatin A co-treated with dorsomorphin co-treated with 4-(5-benzo(1,3)dioxol-5-yl-4-pyridin-2-yl-1H-imidazol-2-yl)benzamide] results in decreased expression of DTNBP1 mRNA (PMID 27188386)
- DUSP1 mutant form inhibits the reaction [trichostatin A inhibits the reaction [Lipopolysaccharides results in increased expression of PTGS2 protein]] (PMID 21911040)
- DUSP1 mutant form inhibits the reaction [trichostatin A inhibits the reaction [[Lipopolysaccharides results in increased expression of PTGS2 protein] which results in increased chemical synthesis of Dinoprostone]] (PMID 21911040)
- DUSP1 mutant form inhibits the reaction [trichostatin A inhibits the reaction [Lipopolysaccharides results in increased phosphorylation of JUN protein]] (PMID 21911040)
- DUSP1 mutant form inhibits the reaction [trichostatin A inhibits the reaction [Lipopolysaccharides results in increased phosphorylation of MAPK14 protein]] (PMID 21911040)
- DUSP1 mutant form inhibits the reaction [trichostatin A inhibits the reaction [Lipopolysaccharides results in increased phosphorylation of MAPK8 protein]] (PMID 21911040)
